A biochemical reaction

Equation
5,6,7,8-Tetrahydromonapterin + NADP+ <=> 7,8-Dihydromonapterin + NADPH + H+

Compounds
- NADPH (C00005, C21H30N7O17P3)
- NADP+ (C00006, C21H29N7O17P3)
- H+ (C00080, H)
- 5,6,7,8-Tetrahydromonapterin (C21007, C9H15N5O4)
- 7,8-Dihydromonapterin (C21008, C9H13N5O4)

Substrate-product pairs
- NADPH / NADP+ (RC00001)
- 5,6,7,8-Tetrahydromonapterin / 7,8-Dihydromonapterin (RC03327)

Pathways
- Folate biosynthesis (map00790)

The reaction described above: 5,6,7,8-tetrahydromonapterin:NADP+ oxidoreductase
KEGG reaction R11019

Enzymes
- dihydromonapterin reductase (EC 1.5.1.50)

Orthologs
- dihydromonapterin reductase / dihydrofolate reductase (folM, K13938): E. coli folM
